EC 4.3.1.2: methylaspartate ammonia-lyase (BRENDA) (part 2 of 3)
Reaction: L-threo-3-methylaspartate = mesaconate + NH3

Metals and ions:
- ionic radius plays an important part in determing the catalytic efficiency of divalent metal activators; Clostridium tetanomorphum [Bright 1967]
- Ca2+ (2 mM, 1.16fold asctivation); Escherichia coli [Ni 2020]
- Cd2+ (activates); Clostridium tetanomorphum [Bright 1967]
- Co2+; Clostridium tetanomorphum [Bright 1960, Hsiang 1969]
- Co2+ (activates); Clostridium tetanomorphum, Citrobacter amalonaticus [Bright 1967, Kato 1995a]
- Co2+ (approx. 5% of Mg2+ activation); Fusobacterium varium [Bearne 2001]
- Co2+ (divalent cation requirement, cations in order of decreasing efficiency: Mg2+, Mn2+, Co2+); Citrobacter amalonaticus [Asano 2004]
- Cs+; Citrobacter freundii, Morganella morganii [Kato 1995b]
- Cs+ (monovalent cation requirement, cations in decreasing order of efficiency: K+, Mn2+, Cs+); Citrobacter amalonaticus [Asano 2004]
- Cs+ (required); Citrobacter amalonaticus [Kato 1995a]
- Cu2+ (approx. 10% of Mg2+ activation); Fusobacterium varium [Bearne 2001]
- Fe2+ (activates); Clostridium tetanomorphum [Bright 1967]
- Fe2+ (approx. 5% of Mg2+ activation); Fusobacterium varium [Bearne 2001]
- K+; Clostridium tetanomorphum, Citrobacter amalonaticus [Bright 1967, Goda 1992, Kato 1995a, Gani 1999]
- K+ (activates); Clostridium tetanomorphum [Botting 1992]
- K+ (monovalent cation requirement, cations in decreasing order of efficiency: K+, Mn2+, Cs+); Citrobacter amalonaticus [Asano 2004]
- K+ (required for activity); Clostridium tetanomorphum, Fusobacterium varium, Citrobacter amalonaticus [Pollard 1999, Bearne 2001, Levy 2002]
- K+ (required for maximum activity); Carboxydothermus hydrogenoformans [Raj 2012a]
- Li+; Citrobacter freundii, Morganella morganii [Kato 1995b]
- Li+ (approx. 20% of K+ activation); Fusobacterium varium [Bearne 2001]
- Li+ (required); Citrobacter amalonaticus [Kato 1995a]
- Mg2+; Clostridium tetanomorphum, Citrobacter amalonaticus, Citrobacter freundii, Morganella morganii [Bright 1960, Hsiang 1969, Kato 1995a, Kato 1995b, Gani 1999, Raj 2012b]
- Mg2+ (activates); Clostridium tetanomorphum [Bright 1967, Botting 1992]
- Mg2+ (divalent cation requirement, cations in order of decreasing efficiency: Mg2+, Mn2+, Co2+); Citrobacter amalonaticus [Asano 2004]
- Mg2+ (maximum activity in the presence of Mg2+); Escherichia coli [Ni 2020]
- Mg2+ (required for actiivty); Citrobacter amalonaticus [Levy 2002]
- Mg2+ (required for activity); Clostridium tetanomorphum, Fusobacterium varium [Pollard 1999, Bearne 2001]
- Mg2+ (required for maximum activity); Carboxydothermus hydrogenoformans [Raj 2012a]
- Mn2+; Clostridium tetanomorphum [Bright 1960, Hsiang 1969]
- Mn2+ (activates); Clostridium tetanomorphum, Citrobacter amalonaticus, Citrobacter freundii, Morganella morganii [Bright 1967, Kato 1995a, Kato 1995b]
- Mn2+ (approx. 40% of Mg2+ activation); Fusobacterium varium [Bearne 2001]
- Mn2+ (divalent cation requirement, cations in order of decreasing efficiency: Mg2+, Mn2+, Co2+); Citrobacter amalonaticus [Asano 2004]
- Na+; Citrobacter freundii, Morganella morganii [Kato 1995b]
- Na+ (approx. 7% of K+ activation); Fusobacterium varium [Bearne 2001]
- Na+ (required); Citrobacter amalonaticus [Kato 1995a]
- NH4+ (required); Citrobacter amalonaticus [Kato 1995a]
- Ni2+; Clostridium tetanomorphum [Bright 1960]
- Ni2+ (activates); Clostridium tetanomorphum, Citrobacter amalonaticus, Citrobacter freundii, Morganella morganii [Bright 1967, Kato 1995a, Kato 1995b]
- Ni2+ (approx. 10% of Mg2+ activation); Fusobacterium varium [Bearne 2001]
- Rb+; Citrobacter freundii, Morganella morganii [Kato 1995b]
- Rb+ (monovalent cation requirement, cations in decreasing order of efficiency: K+, Mn2+, Cs+); Citrobacter amalonaticus [Asano 2004]
- Rb+ (required); Citrobacter amalonaticus [Kato 1995a]
- Zn2+ (activates); Clostridium tetanomorphum, Citrobacter amalonaticus, Citrobacter freundii, Morganella morganii [Bright 1967, Kato 1995a, Kato 1995b]

Activators (+):
- Dimethylsulfoxide (enhances activity); Citrobacter freundii, Morganella morganii [Kato 1997]
- NH4+ (approx. 65% of K+ activation); Fusobacterium varium [Bearne 2001]

Inhibitors (-):
- 2,2'-dipyridyl (70% loss of activity in the deamination reaction of L-threo-3-methylaspartate); Citrobacter amalonaticus [Kato 1995a]
- 3-bromoaspartate (irreversible); Clostridium tetanomorphum [Akhtar 1980]
- 4-nitrophenylhydrazine (90% inhibition after 200 min); Clostridium tetanomorphum [Pollard 1999]
- 5,5'-dithiobis(2-nitrobenzoate) (1 mM 54%, loss of activity); Morganella morganii [Kato 1995b]
- 5,5'-dithiobis(2-nitrobenzoate) (1 mM, complete); Citrobacter freundii [Kato 1995b]
- 5,5'-dithiobis(2-nitrobenzoate) (complete inhibition in the deamination reaction); Citrobacter amalonaticus [Kato 1995a]
- 8-hydroxyquinoline (5 mM, 44% loss of activity); Citrobacter freundii [Kato 1995b]
- 8-hydroxyquinoline (5 mM, 88% loss of activity); Morganella morganii [Kato 1995b]
- 8-hydroxyquinoline (58% loss of activity in the deamination reaction of L-threo-3-methylaspartate); Citrobacter amalonaticus [Kato 1995a]
- acetone (10% (v/v), complete loss of activity); Escherichia coli [Ni 2020]
- Ag+ (complete); Citrobacter amalonaticus, Citrobacter freundii, Morganella morganii [Kato 1995a, Kato 1995b]
- Al3+ (5 mM AlCl3, 95% loss of activity); Morganella morganii [Kato 1995b]
- Ba2+ (2 mM, 6.5% loss of activity); Escherichia coli [Ni 2020]
- Ca2+; Clostridium tetanomorphum [Kato 1995a, Kato 1995b]
- Ca2+ (5 mM CaCl2, 73% loss of activity); Morganella morganii [Kato 1995b]
- Ca2+ (55% loss of activity in the deamination reaction of L-threo-3-methylaspartate); Citrobacter amalonaticus [Kato 1995a]
- Ca2+ (CaCl2 5 mM, 83% loss of activity); Citrobacter freundii [Kato 1995b]
- Ca2+ (competitive inhibition of Mg2+ activation of the enzyme); Clostridium tetanomorphum [Bright 1967]
- Cd2+ (1 mM CdCl2, complete inhibition); Morganella morganii [Kato 1995b]
- Cd2+ (complete inhibition in the deamination reaction with L-threo-3-methylaspartate); Citrobacter amalonaticus [Kato 1995a]
- Co2+ (1 mM CoCl2, 60% loss of activity); Morganella morganii [Kato 1995b]
- Co2+ (58% loss of activity in the deamination reaction of L-threo-3-methylaspartate); Citrobacter amalonaticus [Kato 1995a]
- Cu2+; Clostridium tetanomorphum [Bright 1967, Kato 1995a, Kato 1995b]
- Cu2+ (1 mM CuSO4, 47% loss of activity); Citrobacter freundii [Kato 1995b]
- Cu2+ (1 mM CuSO4, 73% loss of activity); Morganella morganii [Kato 1995b]
- Cu2+ (2 mM, 57.8% loss of activity); Escherichia coli [Ni 2020]
- Cu2+ (50% loss of activity in the deamination reaction of L-threo-3-methylaspartate); Citrobacter amalonaticus [Kato 1995a]
- EDTA (5 mM, complete loss of activity); Escherichia coli [Ni 2020]
- ethanol (9.8% (v/v), complete loss of activity); Escherichia coli [Ni 2020]
- Fe2+ (2 mM, 36.6% loss of activity); Escherichia coli [Ni 2020]
- Fe2+ (43% loss of activity in the deamination reaction of L-threo-3-methylaspartate); Citrobacter amalonaticus [Kato 1995a]
- Fe2+ (5 mM FeSO4, 56% loss of activity); Citrobacter freundii [Kato 1995b]
- Fe2+ (5 mM FeSO4, 89% loss of activity); Morganella morganii [Kato 1995b]
- Fe3+ (1 mM, 69% loss of activity); Morganella morganii [Kato 1995b]
- Fe3+ (1 mM, 75% loss of activity); Citrobacter freundii [Kato 1995b]
- Fe3+ (2 mM, 65.6% loss of activity); Escherichia coli [Ni 2020]
- Hg+ (complete); Citrobacter amalonaticus, Citrobacter freundii, Morganella morganii [Kato 1995a, Kato 1995b]
- Hg2+ (complete); Citrobacter amalonaticus, Citrobacter freundii, Morganella morganii [Kato 1995a, Kato 1995b]
- hydroxylamine; Clostridium tetanomorphum [Kato 1995a]
- iodoacetate (1 mM, 86% loss of activity); Morganella morganii [Kato 1995b]
- methylhydrazine; Clostridium tetanomorphum [Pollard 1999]
- Mn2+ (2 mM, 9.6% loss of activity); Escherichia coli [Ni 2020]
- N-ethylmaleimide; Clostridium tetanomorphum [Hsiang 1969, Kato 1995a, Kato 1995b]
- N-ethylmaleimide (1 mM, complete inactivation after approx. 12 min); Clostridium tetanomorphum [Pollard 1999]
- N-ethylmaleimide (36% loss of activity in the deamination raction of L-threo-3-methylaspartate); Citrobacter amalonaticus [Kato 1995a]
- N-ethylmaleimide (complete); Citrobacter freundii, Morganella morganii [Kato 1995b]
- N-ethylmaleimide (irreversible); Clostridium tetanomorphum [Gani 1999]
- o-phenanthroline (24% loss of activity in the deamination reaction of L-threo-3-methylaspartate); Citrobacter amalonaticus [Kato 1995a]
- p-chloromercuribenzoate (complete); Citrobacter amalonaticus, Citrobacter freundii, Morganella morganii [Kato 1995a, Kato 1995b]
- p-mercuribenzoate; Clostridium tetanomorphum [Hanson 1972]
- Pb2+ (5 mM PbCl2, 88% loss of activity); Morganella morganii [Kato 1995b]
- phenylhydrazine; Clostridium tetanomorphum [Kato 1995a]
- phenylhydrazine (20 mM, complete inhibition after 20 min); Clostridium tetanomorphum [Pollard 1999]
- Sn2+ (1 mM SnCl2, 51% loss of activity); Morganella morganii [Kato 1995b]
- Sn2+ (34% loss of activity in the deamination reaction of L-threo-3-methylaspartate); Citrobacter amalonaticus [Kato 1995a]
- Sr2+ (competitive inhibition of Mg2+ activation of the enzyme); Clostridium tetanomorphum [Bright 1967]
- Triton X-100 (1% (v/v), 27.3% loss of activity); Escherichia coli [Ni 2020]
- Zn2+ (2 mM, 75.2% loss of activity); Escherichia coli [Ni 2020]
- Zn2+ (30% loss of activity in the deamination reaction of L-threo-3-methylaspartate); Citrobacter amalonaticus [Kato 1995a]

KM:
- 0.13 mM for mesaconic acid; Citrobacter amalonaticus [Asano 2004]
- 0.2 mM for mesaconate (pH 9, 30°C, mutant Q73A); Clostridium tetanomorphum [Raj 2013]
- 0.51 mM for (2S,3S)-methylaspartate (25°C, pH 9.7); Fusobacterium varium [Bearne 2001]
- 0.58 mM for L-threo-3-methylaspartate (recombinant 3-methylaspartase); Clostridium tetanomorphum [Asuncion 2001]
- 0.7 mM for mesaconate (pH 9, 30°C, wild-type); Clostridium tetanomorphum [Raj 2013]
- 0.7 mM for mesaconic acid (wild-type); Clostridium tetanomorphum [Raj 2009]
- 0.76 mM for (2S,3S)-3-methylaspartate; Citrobacter amalonaticus [Asano 2004]
- 0.9 mM for mesaconate (pH 9, 30°C, mutant F170A); Clostridium tetanomorphum [Raj 2013]
- 1 mM for L-threo-3-methylaspartic acid (mutant Q329A); Clostridium tetanomorphum [Raj 2009]
- 1 mM for L-threo-3-methylaspartic acid (wild-type); Clostridium tetanomorphum [Raj 2009]
- 1.2 mM for mesaconate (pH 8.5, 25°C); Escherichia coli [Ni 2020]
- 1.4 mM for mesaconate (pH 9, 30°C, mutant T360S); Clostridium tetanomorphum [Raj 2013]
- 1.5 mM for (S)-aspartate (25°C, pH 9.7); Fusobacterium varium [Bearne 2001]
- 1.7 mM for mesaconic acid (mutant Q329A); Clostridium tetanomorphum [Raj 2009]
- 1.8 mM for L-threo-3-methylaspartic acid (mutant H194A); Clostridium tetanomorphum [Raj 2009]
- 14 mM for mesaconic acid (mutant H194A); Clostridium tetanomorphum [Raj 2009]
- 14.9 mM for L-aspartate (pH 8.5, 25°C); Escherichia coli [Ni 2020]
- 15 mM for mesaconate (pH 9, 30°C, mutant T360A); Clostridium tetanomorphum [Raj 2013]
- 16 mM for (2S,3S)-3-ethylaspartic acid (pH 9, 70°C); Carboxydothermus hydrogenoformans [Raj 2012a]
- 2.9 mM for mesaconate (pH 9, 30°C, mutant C361A); Clostridium tetanomorphum [Raj 2013]
- 4.6 mM for (2S,3S)-3-ethylaspartic acid (pH 9, 30°C); Carboxydothermus hydrogenoformans [Raj 2012a]
- 40 mM for (2S,3R)-3-methylaspartate (30°C, pH 9.0, at 1 mM K+); Clostridium tetanomorphum [Pollard 1999]
- 5.2 mM for (2S,3R)-3-methylaspartate (30°C, pH 9.0, at 50 mM K+); Clostridium tetanomorphum [Pollard 1999]
- 6.7 mM for fumarate (pH 8.5, 25°C); Escherichia coli [Ni 2020]
- 6.8 mM for L-threo-3-methylaspartate (pH 8.5, 25°C); Escherichia coli [Ni 2020]
- 60 mM for mesaconate (pH 9, 30°C, mutant L384A); Clostridium tetanomorphum [Raj 2013]
- 60 mM for mesaconate (pH 9, 30°C, mutant Q172A); Clostridium tetanomorphum [Raj 2013]
- 60 mM for mesaconate (pH 9, 30°C, mutant Y356A); Clostridium tetanomorphum [Raj 2013]
- 7.9 mM for (2R,3S)-3-chloroaspartic acid; Citrobacter amalonaticus [Asano 2004]

kcat:
- 0.01 s-1 for L-threo-3-methylaspartic acid (mutant Q329A); Clostridium tetanomorphum [Raj 2009]
- 0.25 s-1 for mesaconic acid (mutant Q329A); Clostridium tetanomorphum [Raj 2009]
- 0.55 s-1 for L-threo-3-methylaspartic acid (mutant H194A); Clostridium tetanomorphum [Raj 2009]
- 0.6 s-1 for mesaconate (pH 9, 30°C, mutant T360A); Clostridium tetanomorphum [Raj 2013]
- 0.7 s-1 for mesaconate (pH 9, 30°C, mutant Q73A); Clostridium tetanomorphum [Raj 2013]
- 0.7 s-1 for mesaconate (pH 9, 30°C, mutant Y356A); Clostridium tetanomorphum [Raj 2013]
- 10 s-1 for mesaconate (pH 9, 30°C, mutant F170A); Clostridium tetanomorphum [Raj 2013]
- 103 s-1 for mesaconate (pH 8.5, 25°C); Escherichia coli [Ni 2020]
- 16 s-1 for (2S,3S)-3-ethylaspartic acid (pH 9, 30°C); Carboxydothermus hydrogenoformans [Raj 2012a]
- 16 s-1 for mesaconate (pH 9, 30°C, mutant L384A); Clostridium tetanomorphum [Raj 2013]
- 20 s-1 for mesaconate (pH 9, 30°C, mutant Q172A); Clostridium tetanomorphum [Raj 2013]
- 240 s-1 for L-threo-3-methylaspartate (recombinant 3-methylaspartase); Clostridium tetanomorphum [Asuncion 2001]
- 27.5 s-1 for mesaconate (pH 9, 30°C, mutant C361A); Clostridium tetanomorphum [Raj 2013]
- 35 s-1 for L-threo-3-methylaspartate (pH 8.5, 25°C); Escherichia coli [Ni 2020]
- 35 s-1 for mesaconate (pH 9, 30°C, mutant T360S); Clostridium tetanomorphum [Raj 2013]
- 44 s-1 for L-aspartate (pH 8.5, 25°C); Escherichia coli [Ni 2020]
- 467 s-1 for L-threo-3-methylaspartate (pH 9.7); Clostridium tetanomorphum [Hsiang 1969]
- 61 s-1 for mesaconate (pH 9, 30°C, wild-type); Clostridium tetanomorphum [Raj 2013]
- 61 s-1 for mesaconic acid (wild-type); Clostridium tetanomorphum [Raj 2009]
- 78 s-1 for (2S,3S)-3-ethylaspartic acid (pH 9, 70°C); Carboxydothermus hydrogenoformans [Raj 2012a]
- 8.4 s-1 for mesaconic acid (mutant H194A); Clostridium tetanomorphum [Raj 2009]
- 87 s-1 for fumarate (pH 8.5, 25°C); Escherichia coli [Ni 2020]
- 89 s-1 for L-threo-3-methylaspartic acid (wild-type); Clostridium tetanomorphum [Raj 2009]

kcat/KM:
- 0.01 mM-1 s-1 for L-threo-3-methylaspartic acid (mutant Q329A); Clostridium tetanomorphum [Raj 2009]
- 0.04 mM-1 s-1 for mesaconate (pH 9, 30°C, mutant T360A); Clostridium tetanomorphum [Raj 2013]
- 0.15 mM-1 s-1 for mesaconic acid (mutant Q329A); Clostridium tetanomorphum [Raj 2009]
- 0.27 mM-1 s-1 for mesaconate (pH 9, 30°C, mutant L384A); Clostridium tetanomorphum [Raj 2013]
- 0.31 mM-1 s-1 for L-threo-3-methylaspartic acid (mutant H194A); Clostridium tetanomorphum [Raj 2009]
- 0.342 mM-1 s-1 for mesaconate (pH 9, 30°C, mutant Q172A); Clostridium tetanomorphum [Raj 2013]
- 0.6 mM-1 s-1 for mesaconic acid (mutant H194A); Clostridium tetanomorphum [Raj 2009]
- 11 mM-1 s-1 for mesaconate (pH 9, 30°C, mutant F170A); Clostridium tetanomorphum [Raj 2013]
- 12 mM-1 s-1 for mesaconate (pH 9, 30°C, mutant Y356A); Clostridium tetanomorphum [Raj 2013]
- 25 mM-1 s-1 for mesaconate (pH 9, 30°C, mutant T360S); Clostridium tetanomorphum [Raj 2013]
- 3.5 mM-1 s-1 for mesaconate (pH 9, 30°C, mutant Q73A); Clostridium tetanomorphum [Raj 2013]
- 35 mM-1 s-1 for (2S,3S)-3-ethylaspartic acid (pH 9, 70°C); Carboxydothermus hydrogenoformans [Raj 2012a]
- 4.9 mM-1 s-1 for (2S,3S)-3-ethylaspartic acid (pH 9, 30°C); Carboxydothermus hydrogenoformans [Raj 2012a]
- 87 mM-1 s-1 for mesaconate (pH 9, 30°C, wild-type); Clostridium tetanomorphum [Raj 2013]
- 87 mM-1 s-1 for mesaconic acid (wild-type); Clostridium tetanomorphum [Raj 2009]
- 89 mM-1 s-1 for L-threo-3-methylaspartic acid (wild-type); Clostridium tetanomorphum [Raj 2009]
- 9.5 mM-1 s-1 for mesaconate (pH 9, 30°C, mutant C361A); Clostridium tetanomorphum [Raj 2013]
- for L-threo-3-methylaspartic acid (mutant K331A, value below 0.000001); Clostridium tetanomorphum [Raj 2009]
- for mesaconic acid (mutant K331A, value below 0.000001); Clostridium tetanomorphum [Raj 2009]

Specific activity:
- 137 µmol/min/mg; Fusobacterium varium [Bearne 2001]
- 141 µmol/min/mg; Clostridium tetanomorphum [Goda 1992]
- 162 µmol/min/mg; Citrobacter freundii [Kato 1995b]
- 179 µmol/min/mg; Citrobacter amalonaticus [Kato 1995a]
- 21.3 µmol/min/mg (25°, pH 8.5); Escherichia coli [Ni 2020]
- 280 µmol/min/mg; Clostridium tetanomorphum [Hsiang 1969]
- 282 µmol/min/mg (incubation with 5 mM EDTA, pH 7.0, 4¦C, for 3 h); Citrobacter amalonaticus [Kato 1995a]
- 296 µmol/min/mg; Morganella morganii [Kato 1995b]

Function:
- metabolism (the enzyme is part of a catabolic pathway for L-glutamate); Clostridium tetanomorphum [Abidin 2018]
- physiological function (major role for the methylaspartate pathway of glutamate catabolism in Fusobacterium varium and substantial participation of the hydroxyglutarate pathway when coenzyme B12 is not available); Fusobacterium varium [Ramezani 2011]

Variants:
- C361A (kcat (mesaconate) decreased compared to wild-type, Km (mesaconate) increased compared to wild-type. Conversion 2h: 47% (73% wild-type), diastereomeric product ratio (threo:erythro) after 2h: 95:5 (89:11 wild-type)); Clostridium tetanomorphum [Raj 2013]
- C361K (mutant shows no reactivity. Conversion 2h: 10% (73% wild-type), diastereomeric product ratio (threo:erythro) after 2h: 95:5 (89:11 wild-type)); Clostridium tetanomorphum [Raj 2013]
- F170A (kcat (mesaconate) decreased compared to wild-type, Km (mesaconate) increased compared to wild-type. Conversion 2h: 63% (73% wild-type), diastereomeric product ratio (threo:erythro) after 2h: 95:5 (89:11 wild-type)); Clostridium tetanomorphum [Raj 2013]
- H194A (enhanced diastereoselectivities); Clostridium tetanomorphum [Raj 2009]
- K331A (enhanced diastereoselectivities); Clostridium tetanomorphum [Raj 2009]
- L384A (kcat (mesaconate) decreased compared to wild-type, Km (mesaconate) increased compared to wild-type. Conversion 2h: 61% (73% wild-type), diastereomeric product ratio (threo:erythro) after 2h: 95:5 (89:11 wild-type)); Clostridium tetanomorphum [Raj 2013]
- L384A (mutant displays pronounced amination activity towards 2-hexylfumarate ad decreased amination activity towards mesaconate compared to wild-type. Mutant displays a broad electrophile scope including fumarate derivatives with alkyl, aryl, alkoxy, aryloxy, alkylthio and arylthio substituents at the C2 position); Clostridium tetanomorphum [Raj 2012b]
- Q172A (kcat (mesaconate) decreased compared to wild-type, Km (mesaconate) increased compared to wild-type. Conversion 2h: 16% (73% wild-type), diastereomeric product ratio (threo:erythro) after 2h: 95:5 (89:11 wild-type)); Clostridium tetanomorphum [Raj 2013]
- Q172N (mutant shows no reactivity. Conversion 2h: 6% (73% wild-type), diastereomeric product ratio (threo:erythro) after 2h: 95:5 (89:11 wild-type)); Clostridium tetanomorphum [Raj 2013]
- Q329A (enhanced diastereoselectivities); Clostridium tetanomorphum [Raj 2009]
- Q73A (analysis carried out with mutant Q73A. The potential of the mutant Q73A enzyme is shown for application in the asymmetric synthesis of a large variety of valuable N-substituted l-aspartic acids); Clostridium tetanomorphum [PuthanVeetil 2013]
- Q73A (kcat (mesaconate) decreased compared to wild-type, Km (mesaconate) increased compared to wild-type. Conversion 2h: 37% (73% wild-type), diastereomeric product ratio (threo:erythro) after 2h: 91:9 (89:11 wild-type)); Clostridium tetanomorphum [Raj 2013]
- Q73A (mutant displays significant decrease in ammonia addition and a large increase in methylamine addition compared to wild-type. Mutant displays a wide nucleophile scope including structurally diverse linear and cyclic allkylamines); Clostridium tetanomorphum [Raj 2012b]
- Q73N (mutant shows very low-level amination activity preventing the measurement of kinetic parameters. Conversion 2h: 18% (73% wild-type), diastereomeric product ratio (threo:erythro) after 2h: 95:5 (89:11 wild-type)); Clostridium tetanomorphum [Raj 2013]
- T360A (kcat (mesaconate) decreased compared to wild-type, Km (mesaconate) increased compared to wild-type. Conversion 2h: 38% (73% wild-type), diastereomeric product ratio (threo:erythro) after 2h: 93:7 (89:11 wild-type)); Clostridium tetanomorphum [Raj 2013]
- T360S (kcat (mesaconate) decreased compared to wild-type, Km (mesaconate) increased compared to wild-type. Conversion 2h: 76% (73% wild-type), diastereomeric product ratio (threo:erythro) after 2h: 86:14 (89:11 wild-type)); Clostridium tetanomorphum [Raj 2013]
- Y356A (kcat (mesaconate) decreased compared to wild-type, Km (mesaconate) increased compared to wild-type. Conversion 2h: 24% (73% wild-type), diastereomeric product ratio (threo:erythro) after 2h: 95:5 (89:11 wild-type)); Clostridium tetanomorphum [Raj 2013]

Subunits:
- dimer; Clostridium tetanomorphum [Kato 1997, Kato 1995a, Kato 1995b]
- dimer (2 * 40000); Citrobacter freundii [Asano 2004]
- dimer (2 * 40000, SDS-PAGE); Citrobacter freundii, Citrobacter koseri [Kato 1997, Kato 1995b]
- dimer (2 * 42000); Citrobacter amalonaticus [Asano 2004]
- dimer (2 * 42000, SDS-PAGE); Citrobacter amalonaticus [Kato 1997, Kato 1995a]
- dimer (2 * 44000); Morganella morganii [Asano 2004]
- dimer (2 * 44000, SDS-PAGE); Morganella morganii [Kato 1997, Kato 1995b]
- dimer (2 * 45000, SDS-PAGE); Raoultella planticola, Escherichia coli [Kato 1997, Ni 2020]
- dimer (2 * 45500); Clostridium tetanomorphum, Citrobacter amalonaticus [Asuncion 2002, Levy 2002]
- dimer (2 * 45538, mass spectrometry); Clostridium tetanomorphum [Asuncion 2001]
- dimer (2 * 45539, calculation from sequence of amino acid); Clostridium tetanomorphum [Goda 1992]
- dimer (2 * 46000, SDS-PAGE); Fusobacterium varium [Bearne 2001]
- dimer (2 * 49000); Carboxydothermus hydrogenoformans [Raj 2012a]
- dimer (2 * 49000, SDS-PAGE); Clostridium tetanomorphum [Goda 1992]

Molecular weight:
- 100000 Da (equilibrium ultracentrifugation); Clostridium tetanomorphum [Hsiang 1969]
- 100000 Da (sedimentation equilibrium); Clostridium tetanomorphum [Hanson 1972]
- 40000 Da (2 * 40000); Citrobacter freundii [Asano 2004]
- 40000 Da (2 * 40000, SDS-PAGE); Citrobacter freundii, Citrobacter koseri [Kato 1997, Kato 1995b]
- 42000 Da (2 * 42000); Citrobacter amalonaticus [Asano 2004]
- 42000 Da (2 * 42000, SDS-PAGE); Citrobacter amalonaticus [Kato 1997, Kato 1995a]
- 44000 Da (2 * 44000); Morganella morganii [Asano 2004]
- 44000 Da (2 * 44000, SDS-PAGE); Morganella morganii [Kato 1997, Kato 1995b]
- 45000 Da (2 * 45000, SDS-PAGE); Raoultella planticola [Kato 1997]
- 45000 Da (SDS-PAGE); Escherichia coli [Ni 2020]
- 45500 Da (2 * 45500); Clostridium tetanomorphum, Citrobacter amalonaticus [Asuncion 2002, Levy 2002]
- 45538 Da (2 * 45538, mass spectrometry); Clostridium tetanomorphum [Asuncion 2001]
- 45539 Da (2 * 45539, calculation from sequence of amino acid); Clostridium tetanomorphum [Goda 1992]
- 46000 Da (2 * 46000, SDS-PAGE); Fusobacterium varium [Bearne 2001]
- 49000 Da (2 * 49000, SDS-PAGE); Clostridium tetanomorphum [Goda 1992]
- 49000 Da (SDS-PAGE); Carboxydothermus hydrogenoformans [Raj 2012a]
- 70000 Da (gel filtration); Morganella morganii [Kato 1995b, Asano 2004]
- 79000 Da (gel filtration); Citrobacter freundii [Kato 1995b, Asano 2004]
- 84000 Da (gel filtration); Citrobacter amalonaticus [Kato 1995a, Asano 2004]
- 88000 Da (gel filtration); Fusobacterium varium [Bearne 2001]

pH optimum:
- 8 (maximal activity in TRIS/HCl buffer in the amination reaction of mesaconate); Morganella morganii [Kato 1995b]
- 8-8.5 (amination); Citrobacter amalonaticus [Asano 2004]
- 8.5; Escherichia coli [Ni 2020]
- 8.5 (maximal activity in TRIS/HCl buffer in the amination reaction of mesaconate); Citrobacter amalonaticus, Citrobacter freundii [Kato 1995a, Kato 1995b]
- 9; Carboxydothermus hydrogenoformans [Raj 2012a]
- 9 (assay at); Clostridium tetanomorphum [Raj 2009, PuthanVeetil 2013, Raj 2013, Raj 2012b]
- 9.5 (amination); Fusobacterium varium [Bearne 2001]
- 9.7 (deamination); Fusobacterium varium, Citrobacter amalonaticus [Bearne 2001, Asano 2004]
- 9.7 (maximal activity in ethanolamine/HCl buffer in the deamination reaction of L-threo-3-methylaspartate); Citrobacter amalonaticus, Citrobacter freundii, Morganella morganii [Kato 1995a, Kato 1995b]

pH range:
- 6-11 (pH 6.0: 10% of maximal activity, pH 11.0: 40% of maximal activity in the amination reaction of mesaconate); Morganella morganii [Kato 1995b]
- 7-10 (pH 7.0: about 65% of maximal activity, pH 10.0: about 75% of maximal activity); Escherichia coli [Ni 2020]
- 7-11 (pH 7.0: about 10% of maximal activity, pH 11.0: about 80% of maximal activity in the deamination reaction of L-threo-3-methylaspartate); Morganella morganii [Kato 1995b]
- 7-11 (pH 7.0: about 10% of maximal activity, pH 11.0: about 90% of maximal activity in the amination reaction of mesaconate); Citrobacter freundii [Kato 1995b]
- 7-11 (pH 7.0: about 25% of maximal activity, pH 11.0: about 5% of maximal activity, in the deamination reaction of L-threo-3-methylaspartate); Citrobacter freundii [Kato 1995b]
- 8.5-11 (55% of maximal amination activity at pH 8.5, 75% of maximal amination activity at pH 11.0, 30% of maximal deamination activity at pH 8.5, 15% of maximal deamination activity at pH 11.0); Fusobacterium varium [Bearne 2001]

Temperature optimum:
- 22 °C (assay at); Clostridium tetanomorphum [PuthanVeetil 2013, Raj 2012b]
- 25 °C; Escherichia coli [Ni 2020]
- 30 °C (assay at); Clostridium tetanomorphum [Raj 2009, Raj 2013]
- 45 °C (maximal activity in the deamination reaction of L-threo-3-methylaspartate); Morganella morganii [Kato 1995b]
- 45-50 °C; Citrobacter amalonaticus [Asano 2004]
- 50 °C (maximal activity in the deamination reaction of L-threo-3-methylaspartate); Citrobacter amalonaticus, Citrobacter freundii [Kato 1995a, Kato 1995b]
- 55 °C; Clostridium tetanomorphum [Kato 1995b]
- 70 °C; Carboxydothermus hydrogenoformans [Raj 2012a]

Temperature range:
- 15-40 °C (15°C: about 65% of maximal activity, 40°C: about 65% of maximal activity); Escherichia coli [Ni 2020]

pH stability:
- 5-10 (stable between, pH 5.0: inactivated rapidly below); Citrobacter freundii [Kato 1995b]
- 5.5-11 (30¦C, 10 min, deamination reaction of L-threo-3-methylaspartate, 14% loss of activity); Citrobacter amalonaticus [Kato 1995a]
- 6-8.5 (stable between, pH 5.0: inactivated rapidly below); Morganella morganii [Kato 1995b]

Thermal stability:
- 15-30 °C (4 h, the enzyme maintains more than 60% of its initial activity); Escherichia coli [Ni 2020]
- 45 °C (0.1 mM potassium phosphate buffer, pH 7.0, 10 min, in the deamination reaction of (2S,3S)-3-methylaspartate, 6% loss of activity); Citrobacter amalonaticus [Kato 1995a]
- 45 °C (2 h, more than 50% loss of activity); Escherichia coli [Ni 2020]
- 45 °C (pH 7.0, 10 min, 0.1 M potassium phosphate buffer, deamination reaction of (2S,3S)-3-methylaspartate, 5% loss of activity); Citrobacter freundii, Morganella morganii [Kato 1995b]
- 50 °C (0.1 mM potassium phosphate buffer, pH 7.0, 10 min, in the deamination reaction of (2S,3S)-3-methylaspartate, 10% loss of activity); Citrobacter amalonaticus [Kato 1995a]
- 50 °C (0.1 mM potassium phosphate buffer, pH 7.0, 10 min, in the deamination reaction of (2S,3S)-3-methylaspartate, 50% loss of activity); Citrobacter freundii, Morganella morganii [Kato 1995b]
- 50 °C (stable for more than 4 hours); Carboxydothermus hydrogenoformans [Raj 2012a]
- 55 °C (0.1 mM potassium phosphate buffer, pH 7.0, 10 min, in the deamination reaction of (2S,3S)-3-methylaspartate, 44% loss of activity); Citrobacter amalonaticus [Kato 1995a]
- 55 °C (0.1 mM potassium phosphate buffer, pH 7.0, 10 min, in the deamination reaction of (2S,3S)-3-methylaspartate, most of activity is lost); Citrobacter freundii, Morganella morganii [Kato 1995b]
- 60 °C (0.1 mM potassium phosphate buffer, pH 7.0, 10 min, in the deamination reaction of (2S,3S)-3-methxylaspartate, 96.5% loss of activity); Citrobacter amalonaticus [Kato 1995a]

References:
[Kato 1997] Kato, Y.; Asano, Y. 3-Methylaspartate ammonia-lyase as a marker enzyme of the mesaconate pathway for (S)-glutamate fermentation in Enterobacteriaceae (1997), Arch. Microbiol., 168, 457-463.
[Hanson 1972] Hanson, K.R.; Havir, E.A. The enzymic elimination of ammonia (1972), The Enzymes, 3rd Ed. (Boyer, P. D. , ed. ), 7, 75-166.
[Bright 1960] Bright, H.J.; Ingraham, L.L. The preparation of crystalline beta-methylaspartase (1960), Biochim. Biophys. Acta, 44, 586-588.
[Bright 1967] Bright, H.J. Divalent metal activation of beta-methylaspartase. The importance of ionic radius (1967), Biochemistry, 6, 1191-1203.
[Hsiang 1969] Hsiang, M.W.; Bright, H.J. beta-methylaspartase from Clostridium tetanomorphum (1969), Methods Enzymol., 13, 347-353.
[Akhtar 1980] Akhtar, M.; Cohen, M.A.; Gani, D. Enzymic synthesis of 3-halogenoaspartic acids using beta-methylaspartase: Inhibition by 3-bromoaspartic acid (1980), J. Chem. Soc. Chem. Commun., 1986, 1290-1291.
[Goda 1992] Goda, S.K.; Minton, N.P.; Botting, N.P.; Gani, D. Cloning, sequencing, and expression in Escherichia coli of the Clostridium tetanomorphum gene encoding beta-methylaspartase and characterization of the recombinant protein (1992), Biochemistry, 31, 10747-10756.
[Botting 1992] Botting, N.P.; Gani, D. Mechanism of C-3 hydrogen exchange and the elimination of ammonia in the 3-methylaspartate ammonia-lyase reaction (1992), Biochemistry, 31, 1509-1520.
[Kato 1995a] Kato, Y.; Asano, Y. 3-Methylaspartate ammonia-lyase from a facultative anaerobe, strain YG-1002 (1995), Appl. Microbiol. Biotechnol., 43, 901-907.
[Kato 1995b] Kato, Y.; Asano, Y. Purification and properties of crystalline 3-methylaspartase from two facultative anaerobes, Citrobacter sp. strain YG-0504 and Morganella morganii strain YG-0601 (1995), Biosci. Biotechnol. Biochem., 59, 93-99.
[Gani 1999] Gani, D.; Archer, C.H.; Botting, N.P.; Pollard, J.R. The methylaspartase reaction probed using 2H- and 15N-isotope E ects for three substrates: A flip from a concerted to a carbocationic amino-enzyme elimination mechanism upon changing the C-3 stereochemistry in the substrate from R to S (1999), Bioorg. Med. Chem., 7, 977-990.
[Asuncion 2001] Asuncion, M.; Barlow, J.N.; Pollard, J.; Staines, A.G.; McMahon, S.A.; Blankenfeldt, W.; Gani, D.; Naismith, J.H. Overexpression, purification, crystallization and data collection of 3-methylaspartase from Clostridium tetanomorphum (2001), Acta Crystallogr. Sect. D, 57, 731-733.
[Pollard 1999] Pollard, J.R.; Richardson, S.; Akhtar, M.; Lasry, P.; Neal, T.; Botting, N.P.; Gani, D. Mechanism of 3-methylaspartase probed using deuterium and solvent isotope effects and active-site directed reagents: identification of an essential cysteine residue (1999), Bioorg. Med. Chem., 7, 949-975.
[Asuncion 2002] Asuncion, M.; Blankenfeldt, W.; Barlow, J.N.; Gani, D.; Naismith, J.H. The structure of 3-methylaspartase from Clostridium tetanomorphum functions via the common enolase chemical step (2002), J. Biol. Chem., 277, 8306-8311.
[Bearne 2001] Bearne, S.L.; White, R.L.; MacDonnell, J.E.; Bahrami, S.; Gronlund, J. Purification and characterization of beta-methylaspartase from Fusobacterium varium (2001), Mol. Cell. Biochem., 221, 117-126.
[Levy 2002] Levy, C.W.; Buckley, P.A.; Sedelnikova, S.; Kato, Y.; Asano, Y.; Rice, D.W.; Baker, P.J. Insights into enzyme evolution revealed by the structure of methylaspartate ammonia lyase (2002), Structure, 10, 105-113.
[Asano 2004] Asano, Y.; Kato, Y.; Levy, C.; Baker, P.; Rice, D. Structure and Function of Amino Acid Ammonia-lyases (2004), Biocatal. Biotransform., 22, 131-138.
[Raj 2009] Raj, H.; Weiner, B.; Veetil, V.P.; Reis, C.R.; Quax, W.J.; Janssen, D.B.; Feringa, B.L.; Poelarends, G.J. Alteration of the diastereoselectivity of 3-methylaspartate ammonia lyase by using structure-based mutagenesis (2009), ChemBioChem, 10, 2236-2245.
[Ramezani 2011] Ramezani, M.; Resmer, K.L.; White, R.L. Glutamate racemization and catabolism in Fusobacterium varium (2011), FEBS J., 278, 2540-2551.
[Raj 2012a] Raj, H.; Puthan Veetil, V.; Szymanski, W.; Dekker, F.J.; Quax, W.J.; Feringa, B.L.; Janssen, D.B.; Poelarends, G.J. Characterization of a thermostable methylaspartate ammonia lyase from Carboxydothermus hydrogenoformans (2012), Appl. Microbiol. Biotechnol., 94, 385-397.
[PuthanVeetil 2013] PuthanVeetil, V.; Raj, H.; DeVilliers, M.; Tepper, P.; Dekker, F.; Quax, W.; Poelarends, G. Enantioselective Synthesis of N-Substituted Aspartic Acids Using an Engineered Variant of Methylaspartate Ammonia Lyase (2013), ChemCatChem, 5, 1325-1327.
[Raj 2013] Raj, H.; Poelarends, G.J. The roles of active site residues in the catalytic mechanism of methylaspartate ammonia-lyase (2013), FEBS open bio, 3, 285-290.
[Raj 2012b] Raj, H.; Szymanski, W.; de Villiers, J.; Rozeboom, H.J.; Veetil, V.P.; Reis, C.R.; de Villiers, M.; Dekker, F.J.; de Wildeman, S.; Quax, W.J.; Thunnissen, A.M.; Feringa, B.L.; Janssen, D.B.; Poelarends, G.J. Engineering methylaspartate ammonia lyase for the asymmetric synthesis of unnatural amino acids (2012), Nat. Chem., 4, 478-484.
[Abidin 2018] Abidin, M.; Saravanan, T.; Zhang, J.; Tepper, P.; Strauss, E.; Poelarends, G. Modular enzymatic cascade synthesis of vitamin B5 and its derivatives (2018), Chemistry, 24, 17434-17438 .
[Ni 2020] Ni, Z.; Zeng, Y.; Xu, P.; Guo, Z.; Ou, X.; Peng, F.; Yang, J.; Zong, M.; Lou, W. Characterization of a novel methylaspartate ammonia lyase from E. coli O157 H7 for efficient asymmetric synthesis of unnatural amino acids (2020), ACS Sust. Chem. Eng., 8, 329-334.